Acyl-Phosphates (cpd22306) in ModelSEED biochemistry

formula CO5PR, charge -2; SMILES *C(=O)OP(=O)([O-])[O-]

Synonyms: acyl phosphate

MetaCyc Acyl-Phosphates

Formed in:
- Phosphate + Acyl-[acyl-carrier protein] <=> ACP + Acyl-Phosphates (rxn25683, EC 2.3.1.cq)
- Fatty-Acids + Acyl-PO4-FAKB <=> Acyl-Phosphates + Fatty-Acid-FAKB (rxn43504)
- ATP + Fatty-Acids <=> ADP + H+ + Acyl-Phosphates (rxn43575)
Consumed in:
- Acyl-Phosphates + D-Hexoses <=> Carboxylates + D-Hexose-Phosphate (rxn17674, EC 2.7.1.61)
- H2O + Acyl-Phosphates <=> Phosphate + Carboxylates (rxn19069, EC 3.6.1.7)
- Glycerol-3-phosphate + Acyl-Phosphates <=> Phosphate + ACYL-SN-GLYCEROL-3P (rxn25684, EC 2.3.1.-)
- Glycerol-3-phosphate + Acyl-Phosphates <=> Phosphate (rxn40861, EC 2.3.1.cr)